A drug

Properties:
  Formula: (C7H4NO3S)2. 7H2O. Ca
  Exact mass: 530.0189
  Mol weight: 530.5381

Efficacy:
  Sweetener (non-nutritive)

Targets:
  TAS1R2
  TAS1R3

Pathways of the targets:
  Taste transduction
  Carbohydrate digestion and absorption

Name of this drug: Saccharin calcium (USP)
KEGG drug D05781
Also called: Calcium saccharin hydrate

Products:
  in DG01356:

Classification:
  Target-based classification of drugs > G Protein-coupled receptors > Metabotropic glutamate receptor family > Chemoreception > taste receptor type 1 > Saccharin

Comment:
  Chemical structure group:

Cross-references:
  CAS:
  6381-91-5
  PubChem:
  LigandBox:
